phosphoglycerate transport regulatory protein PgtC
KEGG ortholog K08478
Symbol: pgtC

[Pathways]
- Two-component system (map02020)

[Cross-references]
- COG: COG1840

[References]
- Niu S et al. Salmonella typhimurium pgtB mutants conferring constitutive expression of phosphoglycerate transporter pgtP independent of pgtC. J Bacteriol 177:4297-302 (1995) PMID:7635815
- Yang YL et al. Identification of the products and nucleotide sequences of two regulatory genes involved in the exogenous induction of phosphoglycerate transport in Salmonella typhimurium. J Bacteriol 170:4299-303 (1988) PMID:2842311
